Automatic matches of the figure's words to Homo sapiens gene names (unchecked): LYST, CHRDL1

Caption: The expression patterns of various structural genes contributing to anthocyanin production in A53CK, B53WJ, C53WJ, B53CK and C53CK are arranged from left to right. A53CK, B53WJ, C53WJ, B53CK and C53CK indicate samples treated by head-shading for 0 d, 7 d and 11 d, and normal light for 7 d and 11 d, respectively. The color scale reflected the log-transformed FPKM values.
Paper: Transcriptomic profiling of purple broccoli reveals light-induced anthocyanin biosynthetic signaling and structural genes. Chunqing Liu, et al. PeerJ. 2020;8:e8870. PMC7207213, F5
Pathway figure: Transcriptomic profiling of purple broccoli reveals light-induced anthocyanin biosynthetic signaling and structural genes
